Organism: Wigglesworthia glossinidia brevipalpis

Sub-pathway: (R)-lactate from methylglyoxal
Step 2 of 2: Hydroxyacylglutathione hydrolase, gene gloB (WIGBR0670), UniProt Q8D3D4, EC 3.1.2.6
  an S-(2-hydroxyacyl)glutathione + H2O = a 2-hydroxy carboxylate + glutathione + H(+) [RHEA:21864]
  Cofactors: Zn(2+)
  Function: Thiolesterase that catalyzes the hydrolysis of S-D-lactoyl-glutathione to form glutathione and D-lactic acid.
  Evidence for the pathway: by sequence model

Pathway: methylglyoxal degradation (secondary metabolite metabolism) in Wigglesworthia glossinidia brevipalpis.
